Curated chemical-gene interactions, Comparative Toxicogenomics Database
Organism: Homo sapiens

Interactions in context:
- the compound analog inhibits the reaction [[AKR1C1 protein co-treated with NAD] results in increased oxidation of acenaphthene-1-ol] (PMID 25446855)
- the compound inhibits the reaction [[AKR1C1 protein co-treated with NAD] results in increased oxidation of acenaphthene-1-ol] (PMID 25446855)
- the compound analog inhibits the reaction [[AKR1C2 protein co-treated with NAD] results in increased oxidation of acenaphthene-1-ol] (PMID 25446855)
- the compound inhibits the reaction [[AKR1C2 protein co-treated with NAD] results in increased oxidation of acenaphthene-1-ol] (PMID 25446855)
- the compound analog inhibits the reaction [[AKR1C3 protein co-treated with NAD] results in increased oxidation of acenaphthene-1-ol] (PMID 25446855)
- the compound inhibits the reaction [[AKR1C3 protein co-treated with NAD] results in increased oxidation of acenaphthene-1-ol] (PMID 25446855)

Compound: dichloro(4-cymene)ruthenium(II) (MeSH C530610)
